EC 4.2.3.37, epi-isozizaene synthase (SABIO-RK enzyme)
Other names: (2E,6E)-farnesyl-diphosphate diphosphate-lyase [(+)-epi-isozizaene-forming]; SCO5222 protein
Class: Lyases > Carbon-oxygen lyases > Acting on phosphates

Reactions measured:
- Isopentenyl diphosphate + trans,trans-Farnesyl diphosphate <-> Diphosphate + (+)-Epi-Isozizaene